EC 3.4.21.45: complement factor I (BRENDA) (part 2 of 3)
Reaction: Inactivates complement subcomponents C3b, iC3b and C4b by proteolytic cleavage
Variants in Homo sapiens: D506V (leads to partial IF-deficiency) [Kavanagh 2005]; del 922C, leads to partial IF-deficiency [Kavanagh 2005]; W127X (stop-codon, leads to partial IF-deficiency) [Kavanagh 2005]; G261D (mutation in the complement factor I heavy chain associated with atypical hemolytic uremic syndrome, recombinant protein generated, activity tested) [Nilsson 2007]; G243D (cofactor function of complement components C3b and Cb4 not affected) [Timar 2007, Kavanagh 2008]; M120I (clinical data of aHUS-patients with complemment factor I mutation summarized, cofactor function of complement components C3b and Cb4 not affected) [Timar 2007]; R388H (cofactor function of complement components C3b and Cb4 not affected) [Timar 2007, Kavanagh 2008]; D501N (amino acid exchange in the serine protease domain, resulting in secreted proteins that lack cofactor function of complement components C3b and C4b) [Kavanagh 2008]; D506V (amino acid exchange in the serine protease domain, resulting in secreted proteins that lack cofactor function of complement components C3b and C4b) [Kavanagh 2008]; I322T (amino acid exchange in the serine protease domain, resulting in secreted proteins that lack cofactor function of complement components C3b and C4b) [Kavanagh 2008]; M120I (clinical data of aHUS-atients with complement factor I mutation summarized, cofactor function of complement components C3b and Cb4 not affected) [Kavanagh 2008]; deletion mutant delTTCAC (1446-1450) analyzed, no secretion observed [Kavanagh 2008]; R299W (amino acid exchange in the heavy chain, about 30% activity retained) [Kavanagh 2008]; Y369S (patient heterozygous for a novel missense mutation in CFI. This polymorphism is within a functional domain. It is located in the 38 kDa chain of the protein within the serine protease domain that is linked by a disulfide bond to the noncatalytic heavy chain of factor I) [Chan 2009]; C237Y (mutation affects secretion, is expressed in smaller amounts as the wild-type. Does not degrade C4b and C3b as efficiently as the wild-type) [Nilsson 2009]; G170V (is expressed at low levels. Does degrade C4b and C3b) [Nilsson 2009]; H400L (mutation affects secretion, is expressed at low levels. Does degrade C4b and C3b) [Nilsson 2009]; I339M (mutation affects secretion, is expressed at low levels) [Nilsson 2009]; Q232K (mutation affects secretion, is expressed in smaller amounts as the wild-type. Does degrade C4b and C3b) [Nilsson 2009]; Q336x (truncated mutant can be expressed, in vitro, at a level similar to that of the wild-type, but is not functional because it lacks the serine protease domain. Is not detected in serum of the patient) [Nilsson 2009]
Variants in Homo sapiens: S250L (mutation affects secretion, is expressed in smaller amounts as the wild-type. Cleaves C4b and C3b in the same manner as the wild-type) [Nilsson 2009]; R201S (present only in Far East populations with frequencies of about 0.03 in the main island of Japan and lower than 0.01 in Okinawa and Korea) [Yuasa 2008]; R406H (present almost exclusively in East Asians and at highest frequencies in southern Chinese Han and Thais) [Yuasa 2008]; R502L (must have arisen in a southeastern part of Asia and thereafter has spread to neighboring populations) [Yuasa 2008]; A222G (secretion of mutant protein significantly lower compared to wild-type when expressed in human embryonic kidney cells. Mutant cleaves the alpha'-chains of complement factor C4b and C3b as efficiently as wild-type in solution. Compared to wild-type mutant A22G shows impaired cleavage of complement factor C3b on the surface of sheep erythrocytes. Mutant cleaves C3b alpha'chain on the surface of endothelial cells (HUVEV-cells) as efficiently as wild-type) [Nilsson 2010]; C25F (mutant is as efficiently expressed in human embryonic kidney cells as wild-type, mutant protein is not secreted. Mutant is sensitive to EndoH digestion, indicating that it does not reach the late Golgi compartment and is retained in the endoplasmic reticulum) [Nilsson 2010]; D207N/Q219A (Km (tert-butyloxycarbonyl-Asp(benzyl)-Pro-Arg-7-amido-4-methylcoumarin) and Vmax similar to wild-type) [Nilsson 2010]; D207N/Q219A/M220A/K221Q (Km (tert-butyloxycarbonyl-Asp(benzyl)-Pro-Arg-7-amido-4-methylcoumarin) and Vmax similar to wild-type) [Nilsson 2010]; D26N/K27Q/F29A/Q31A (Km (tert-butyloxycarbonyl-Asp(benzyl)-Pro-Arg-7-amido-4-methylcoumarin) similar to wild-type, Vmax significantly increased compared to wild-type. Compared to wild-type mutant shows strongly impaired activity in degradation of fluid-phase complement factor C4b or C3b and in the degradation of surface-bound C3b deposited on sheep erythrocytes) [Nilsson 2010]; D501N (mutant is as efficiently expressed and secreted in human embryonic kidney cells as wild-type, mutant does not degrade complement factor C4b or C3b. In contrast to wild-type mutant D501N does not cleave C3b alpha'chain on the surface of endothelial cells (HUVEV-cells)) [Nilsson 2010]; F29A/Q31A (Km (tert-butyloxycarbonyl-Asp(benzyl)-Pro-Arg-7-amido-4-methylcoumarin) similar to wild-type, Vmax significantly increased compared to wild-type. Compared to wild-type mutant shows strongly impaired activity in degradation of fluid-phase complement factor C4b or C3b) [Nilsson 2010]
Variants in Homo sapiens: F94A/K182Q/R184Q (Km (tert-butyloxycarbonyl-Asp(benzyl)-Pro-Arg-7-amido-4-methylcoumarin) similar to wild-type, Vmax significantly increased compared to wild-type. Compared to wild-type mutant shows strongly impaired activity in degradation of fluid-phase complement factor C4b or C3b. Mutant shows greatly impaired activity in the degradation of surface-bound C3b deposited on sheep erythrocytes) [Nilsson 2010]; H165R (mutant is as efficiently expressed and secreted in human embryonic kidney cells as wild-type. Mutant cleaves the alpha'-chains of complement factor C4b and C3b more efficiently than wild-type in the presence of C4b-binding protein and factor H as cofactors in solution. Cleavage of complement factor C3b on the surface of sheep erythrocytes is similar to wild-type. In the presence of membrane cofactor protein mutant cleaves C3b alpha'chain on the surface of endothelial cells (HUVEV-cells) more efficiently than wild-type) [Nilsson 2010]; K124Q/R150Q/F151A/K152Q (Km (tert-butyloxycarbonyl-Asp(benzyl)-Pro-Arg-7-amido-4-methylcoumarin) and Vmax similar to wild-type) [Nilsson 2010]; K182Q/R184Q (Km (tert-butyloxycarbonyl-Asp(benzyl)-Pro-Arg-7-amido-4-methylcoumarin) and Vmax similar to wild-type. Mutant shows similar activity to wild-type in degradation of fluid-phase complement factor C4b or C3b and in the degradation of surface-bound C3b deposited on sheep erythrocytes) [Nilsson 2010]; K51A/R62A (Km (tert-butyloxycarbonyl-Asp(benzyl)-Pro-Arg-7-amido-4-methylcoumarin) and Vmax similar to wild-type, only mutant in the FI and membrane attack complex domain (FIMAC) which shows some activity in degradation of fluid-phase complement factor C4b or C3b) [Nilsson 2010]; K51A/R62A/L73A/L76A/F82A (Km (tert-butyloxycarbonyl-Asp(benzyl)-Pro-Arg-7-amido-4-methylcoumarin) and Vmax similar to wild-type) [Nilsson 2010]; K93Q/F94A (Km (tert-butyloxycarbonyl-Asp(benzyl)-Pro-Arg-7-amido-4-methylcoumarin) and Vmax similar to wild-type. Compared to wild-type mutant shows decreased but not abolished activity in degradation of fluid-phase complement factor C4b or C3b. Mutant shows impaired activity in the degradation of surface-bound C3b deposited on sheep erythrocytes) [Nilsson 2010]; L289x (deletion mutant (c.893delC) leading to a premature stop codon. Mutant protein is not secreted when expressed in human embryonic kidney cells) [Nilsson 2010]; L73A/L76A/F82A (Km (tert-butyloxycarbonyl-Asp(benzyl)-Pro-Arg-7-amido-4-methylcoumarin) and Vmax similar to wild-type) [Nilsson 2010]
Variants in Homo sapiens: M120V (mutant is as efficiently expressed in human embryonic kidney cells as wild-type, secretion is significantly lower compared to wild-type. Mutant cleaves the alpha'-chains of complement factor C4b and C3b more efficiently than wild-type in the presence of C4b-binding protein and factor H as cofactors in solution. Mutant cleaves complement factor C3b more efficiently in the presence of membrane cofactor protein in solution. Compared to wild-type mutant M120V shows enhanced cleavage of complement factor C3b on the surface of sheep erythrocytes. In the presence of membrane cofactor protein mutant cleaves C3b alpha'chain on the surface of endothelial cells (HUVEV-cells) more efficiently than wild-type) [Nilsson 2010]; M220A/K221Q (Km (tert-butyloxycarbonyl-Asp(benzyl)-Pro-Arg-7-amido-4-methylcoumarin) and Vmax similar to wild-type) [Nilsson 2010]; N133S (mutant protein is not secreted when expressed in human embryonic kidney cells, mutant is sensitive to EndoH digestion, indicating that it does not reach the late Golgi compartment and is retained in the endoplasmic reticulum) [Nilsson 2010]; P32A (mutant is as efficiently expressed and secreted in human embryonic kidney cells as wild-type. P32A mutant shows impaired function towards degradation of the alpha'-chains of complement factor C4b at the two highest concentrations and of the alpha'-chain of C3b at the highest concentration when factor H is used as cofactor. No significant impairment when complement receptor 1 and membrane cofactor protein 1 are used as cofactors. Compared to wild-type mutant P32A shows impaired cleavage of complement factor C3b on the surface of sheep erythrocytes. Mutant cleaves C3b alpha'chain on the surface of endothelial cells (HUVEV-cells) as efficiently as wild-type) [Nilsson 2010]; R130Q/R169Q (Km (tert-butyloxycarbonyl-Asp(benzyl)-Pro-Arg-7-amido-4-methylcoumarin) and Vmax similar to wild-type) [Nilsson 2010]; R150Q/F151A/K152Q (Km (tert-butyloxycarbonyl-Asp(benzyl)-Pro-Arg-7-amido-4-methylcoumarin) and Vmax similar to wild-type) [Nilsson 2010]; R299W (mutant is as efficiently expressed in human embryonic kidney cells as wild-type, secretion is significantly lower compared to wild-type. Mutant cleaves the alpha'-chains of complement factor C4b and C3b as efficiently as wild-type in solution. Cleavage of complement factor C3b on the surface of sheep erythrocytes is similar to wild-type. In the presence of membrane cofactor protein mutant cleaves C3b alpha'chain on the surface of endothelial cells (HUVEV-cells) more efficiently than wild-type) [Nilsson 2010]
Variants in Homo sapiens: R456x (point mutant leading to a premature stop codon. Mutant protein is not secreted when expressed in human embryonic kidney cells) [Nilsson 2010]; T520x (insertion mutant (c. 1610insAT) leading to a premature stop codon, mutant protein is not secreted when expressed in human embryonic kidney cells) [Nilsson 2010]; V212A/L236A (Km (tert-butyloxycarbonyl-Asp(benzyl)-Pro-Arg-7-amido-4-methylcoumarin) similar to wild-type, Vmax significantly increased compared to wild-type. Compared to wild-type mutant shows strongly impaired activity in degradation of fluid-phase complement factor C4b or C3b. Mutant shows no activity in the degradation of surface-bound C3b deposited on sheep erythrocytes) [Nilsson 2010]; V252A/I267A (Km (tert-butyloxycarbonyl-Asp(benzyl)-Pro-Arg-7-amido-4-methylcoumarin) similar to wild-type, Vmax significantly increased compared to wild-type. Compared to wild-type mutant shows strongly impaired activity in degradation of fluid-phase complement factor C4b or C3b. Mutant shows no activity in the degradation of surface-bound C3b deposited on sheep erythrocytes) [Nilsson 2010]; W127X (point mutant leading to a premature stop codon. Mutant protein is not secreted when expressed in human embryonic kidney cells) [Nilsson 2010]; W468x (deletion mutant (c.1446-1450 delTTCAC) leading to a premature stop codon, mutant is as efficiently expressed in human embryonic kidney cells as wild-type but protein is not secreted) [Nilsson 2010]; W528x (point mutant leading to a premature stop codon. Mutant protein is not secreted when expressed in human embryonic kidney cells) [Nilsson 2010]; D104S (site-directed mutagenesis, altered kinetics compared to the wild-type) [Sanchez-Gallego 2012]; D385N/K387S (site-directed mutagenesis, altered kinetics compared to the wild-type) [Sanchez-Gallego 2012]; D420N/N422T (site-directed mutagenesis, the mutation in the serine protease domain decreases the binding of the enzyme to substrate analogue C3met) [Sanchez-Gallego 2012]; D497N (site-directed mutagenesis, altered kinetics compared to the wild-type) [Sanchez-Gallego 2012]; F82N/N84T (site-directed mutagenesis, the mutation in the FIMAC domain impairs enzyme activity, which is rescued by deglycosylation of the mutant) [Sanchez-Gallego 2012]; K124N (site-directed mutagenesis, altered kinetics compared to the wild-type) [Sanchez-Gallego 2012]; K182N/R184S (site-directed mutagenesis, altered kinetics compared to the wild-type) [Sanchez-Gallego 2012]
Variants in Homo sapiens: K326N/A328T (site-directed mutagenesis, the mutation in the serine protease domain decreases the binding of the enzyme to substrate analogue C3met) [Sanchez-Gallego 2012]; K458N/N460T (site-directed mutagenesis, altered kinetics compared to the wild-type) [Sanchez-Gallego 2012]; L171N (site-directed mutagenesis, altered kinetics compared to the wild-type) [Sanchez-Gallego 2012]; mutations in the FIMAC, CD5, and LDLr1 domains do not decrease the binding of the enzyme to substrate analogues C3met or C4met [Sanchez-Gallego 2012]; N404T (site-directed mutagenesis, the mutation in the serine protease domain decreases the binding of the enzyme to substrate analogues C3met and C4met) [Sanchez-Gallego 2012]; Q210N/V212T (site-directed mutagenesis, altered kinetics compared to the wild-type) [Sanchez-Gallego 2012]; Q219N/K221S (site-directed mutagenesis, altered kinetics compared to the wild-type) [Sanchez-Gallego 2012]; Q242N/K244S (site-directed mutagenesis, the mutation in the LDLr2 domain decreases the binding of the enzyme to substrate analogues C3met and C4met) [Sanchez-Gallego 2012]; Q257N/Q259S (site-directed mutagenesis, the mutation in the LDLr2 domain decreases the binding of the enzyme to substrate analogues C3met and C4met) [Sanchez-Gallego 2012]; R35N/I37T (site-directed mutagenesis, the mutation in the FIMAC domain impairs enzyme activity, which is rescued by deglycosylation of the mutant) [Sanchez-Gallego 2012]; R365N (site-directed mutagenesis, the mutation in the serine protease domain decreases the binding of the enzyme to substrate analogues C3met and C4met) [Sanchez-Gallego 2012]; R61N (site-directed mutagenesis, altered kinetics compared to the wild-type) [Sanchez-Gallego 2012]; S561N/Y563T (site-directed mutagenesis, the mutation in the serine protease domain impairs enzyme activity, which is rescued by deglycosylation of the mutant) [Sanchez-Gallego 2012]; T54N/V56T (site-directed mutagenesis, altered kinetics compared to the wild-type) [Sanchez-Gallego 2012]; C196S (naturally occuring mutation, causes a failure in secretion of the enzyme) [Broderick 2013]; G71V (naturally occuring mutation, causes a failure in secretion of the enzyme) [Broderick 2013]
Subunits in Homo sapiens: x * 75000, SDS-PAGE [Hsiung 1982]; dimer (1 * 38000 + 1 * 50000, non-catalytic 50000 Da subunit is disulfide-linked to the 38000 Da catalytic subunit) [Crossley 1981]; heterodimer (composed of two disulfide linked chains, each carrying three N-linked oligosaccharide chains, 25-27% N-glycosylation, 55% disialylated structures for the heavy chain and 62% disialylated structures for the light chain identified, 40% monosialylated structures for the heavy chain and 35% monosialylated structures for light chains identified, A2G2S2 identified as the dominant type of glycan on both chains, biantennary structure with chains terminating in sialic acid linked to galactose, deduced from glycan characterization) [Tsiftsoglou 2006]; heterodimer [Kavanagh 2008]; dimer (1 * 50000 + 1 * 38000, SDS-PAGE, the enzyme is proteolytically processed into the heavy and the light chain that remain covalently linked by a disulfide bond, domains structure overview) [Sanchez-Gallego 2012]; x * 80000, SDS-PAGE [Okroj 2015]
Molecular weight in Homo sapiens: 75000 Da (x * 75000, SDS-PAGE) [Hsiung 1982]; 38000 Da (1 * 38000 + 1 * 50000, non-catalytic 50000 Da subunit is disulfide-linked to the 38000 Da catalytic subunit) [Crossley 1981]; 50000 Da (1 * 38000 + 1 * 50000, non-catalytic 50000 Da subunit is disulfide-linked to the 38000 Da catalytic subunit) [Crossley 1981]; 88000 Da (sucrose density gradient centrifugation) [Crossley 1981]; 38000 Da (SP-domain-form, SDS-PAGE) [Tsiftsoglou 2005]; 88000 Da (fI, SDS-PAGE) [Tsiftsoglou 2005]; 58000 Da (SDS-PAGE) [Kavanagh 2005]; 892 Da (Man3GlcNAc2 core, deduced molecular weight of N-linked glycan structure) [Tsiftsoglou 2006]; 1622 Da (A2G2, deduced molecular weight of N-linked glycan structure) [Tsiftsoglou 2006]; 1824 Da (A3G2, deduced molecular weight of N-linked glycan structure) [Tsiftsoglou 2006]; 1912 Da (A2G2S1, deduced molecular weight of N-linked glycan structure) [Tsiftsoglou 2006]; 2115 Da (A3G2S1, deduced molecular weight of N-linked glycan structure) [Tsiftsoglou 2006]; 2202 Da (A2G2S2, deduced molecular weight of N-linked glycan structure) [Tsiftsoglou 2006]; 2277 Da (A3G3S1, deduced molecular weight of N-linked glycan structure) [Tsiftsoglou 2006]; 2405 Da (A3G2S2, deduced molecular weight of N-linked glycan structure) [Tsiftsoglou 2006]; 2567 Da (A3G3S2, deduced molecular weight of N-linked glycan structure) [Tsiftsoglou 2006]; 3569 Da (approximate reduction of molecular weight for the heavy chain after partial deglycosylation of native protein with ABS, BTG and GuH exoglycosidases) [Tsiftsoglou 2006]; 5632 Da (approximate reduction of molecular weight for the light chain after partial deglycosylation of native protein with ABS, BTG and GuH exoglycosidases) [Tsiftsoglou 2006]; 9201 Da (approximate reduction of molecular weight for total molecule of factor I after partial deglycosylation of native protein with ABS, BTG and GuH exoglycosidases) [Tsiftsoglou 2006]; 27590 Da (calculated for non-glycosylated light chain, estimated basing upon results of the N-linked glycan analysis) [Tsiftsoglou 2006]; 30270 Da (estimated for light chain of a partially deglycosylated factor I bearing a single N-linked Man3GlcNAc2 core structure at each glycosylation site) [Tsiftsoglou 2006]; 35290 Da (calculated for non-glycosylated heavy chain, estimated basing upon results of the N-linked glycan analysis) [Tsiftsoglou 2006]; 35900 Da (native light chain, estimated basing upon results from the N-linked glycan analysis) [Tsiftsoglou 2006]; 37960 Da (estimated for heavy chain of a partially deglycosylated factor I bearing a single N-linked Man3GlcNAc2 core structure at each glycosylation site) [Tsiftsoglou 2006]
Molecular weight in Homo sapiens: 41530 Da (native heavy chain, estimated basing upon results from the N-linked glycan analysis) [Tsiftsoglou 2006]; 62880 Da (total calculated molecular weight for non-glycosylated factor I, estimated basing upon results of the N-linked glycan analysis) [Tsiftsoglou 2006]; 68230 Da (estimated for total protein bearing a single N-linked Man3GlcNAc2 core structure at each glycosylation site) [Tsiftsoglou 2006]; 77430 Da (deduced for total protein of the native factor I basing upon results from the N-linked glycan analysis) [Tsiftsoglou 2006]; mutant protein reveals a slightly different migration pattern during electrophoresis under reducing conditions, due to proximity of the mutation to a cysteine residue [Nilsson 2007]; 37000 Da (light chain of) [Nilsson 2007]; 50000 Da (heavy chain of) [Nilsson 2007, Okroj 2008]; 90000 Da (unprocessed, under reducing conditions, SDS-PAGE) [Nilsson 2007]; 50000 Da (heavy chain, indicative of processing) [Timar 2007, Kavanagh 2008]; 88000 Da (non-reduced form, SDS-PAGE) [Timar 2007]; 88000 Da (reduced form, RRKR-linker peptide not cleaved, corresponds to pro-complemement factor I) [Timar 2007]; 38000 Da (light chain of) [Okroj 2008]; 88000 Da (SDS-PAGE) [Okroj 2008]; 88000 Da (non-reduced CFI proteins, SDS-PAGE) [Kavanagh 2008]; 88000 Da (reduced form, RRKR-linker peptide not cleaved, corresponds to pro-complement factor I) [Kavanagh 2008]; 38000 Da (Western blotting, light chain of CFI under reducing conditions) [Nilsson 2009]; 50000 Da (Western blotting, truncated Q336x mutant under non-reducing conditions and heavy chain of CFI under reducing conditions) [Nilsson 2009]; 88000 Da (Western blotting, wild-type and the Q232K, C237Y and S250L mutants under non-reducing conditions) [Nilsson 2009]; 90000 Da (Western blotting, unprocessed CFI protein under reducing conditions) [Nilsson 2009]; 88000 Da (coimmunoprecipitation analysis) [Wang 2008]; 88000 Da (Western blotting) [Hair 2008]; 38000 Da (light-chain, Western blot, reducing condition) [Nilsson 2010]; 50000 Da (heavy-chain, Western blot, reducing condition) [Nilsson 2010]; 88000 Da (SDS-PAGE, non-reducing conditions) [Nilsson 2010]; 88000 Da (Western blot, non-reducing condition) [Nilsson 2010]; 38000 Da (1 * 50000 + 1 * 38000, SDS-PAGE, the enzyme is proteolytically processed into the heavy and the light chain that remain covalently linked by a disulfide bond, domains structure overview) [Sanchez-Gallego 2012]; 50000 Da (1 * 50000 + 1 * 38000, SDS-PAGE, the enzyme is proteolytically processed into the heavy and the light chain that remain covalently linked by a disulfide bond, domains structure overview) [Sanchez-Gallego 2012]
Molecular weight in Homo sapiens: 66000 Da (nonglycosylated proenzyme) [Sanchez-Gallego 2012]; 88000 Da (mature enzyme) [Sanchez-Gallego 2012]
pH optimum in Homo sapiens: 8.3 (reaction with Phe-Gly-Arg-4-methylcoumarin-7-amide) [Tsiftsoglou 2004]; 8.25 (assay at) [Nilsson 2010]; 7.4 (assay at) [Sanchez-Gallego 2012, Malm 2012]
pH range in Homo sapiens: 7-10 (pH 7.0: about 45% of maximal activity, pH 10.0: about 45% of maximal activity, reaction with Phe-Gly-Arg-4-methylcoumaryl-7-amide) [Tsiftsoglou 2004]
Temperature optimum in Homo sapiens: 37 °C [Gaither 1979]; 37 °C (proteolytic assay on substrate C3(NH3)) [Tsiftsoglou 2006]; 37 °C (cleavage assay at) [Nilsson 2007, Okroj 2008]; 37 °C (C3b cleavage assay at) [Timar 2007]; 37 °C (assay at) [Okroj 2008, Nilsson 2010, Hair 2010, Sanchez-Gallego 2012, Malm 2012]; 37 °C (C3b and C4b cleavage assay at) [Okroj 2008]
pH stability in Homo sapiens: 2.2 (stable) [Crossley 1981]
Thermal stability in Homo sapiens: 56 °C (30 min, stable) [Crossley 1981]
Stability in Homo sapiens: stable to 0.15 M hydrazine or 2 M guanidine-HCl [Crossley 1981]
Storage in Homo sapiens: 4°C, neutral pH, stable for several weeks [Crossley 1981]; -80°C [Kavanagh 2005, Cunnion 2005]
Crystal structure in Homo sapiens: to 2.7 A resolution. The shape of factor I is bilobal, with the heavy and light chains making up the two halves of a brick. The arrangement of the domains in the larger heavy-chain lobe forms a ring structure, with the N-terminal FIMAC domain contacting the C-terminal LDLRA domains. This contact is linked covalently by a disulfide bridge between Cys15 and Cys237. Mapping of disease-associated gene polymorphisms and mutations known to alter cofactor-assisted C3b/C4b cleavage by factor I onto the factor I structure implies allosteric regulation of light-chain activity by contact of the heavy chain. Modeling of the ternary complex of factor I, factor H, and C3b [Roversi 2011]
Cloning in Homo sapiens: expressed in Escherichia coli, mutant and unmodified proteins [Timar 2007, Kavanagh 2008]; HEK-293 cells transiently transfected with wild-type CFI or recombinant mutant constructs [Nilsson 2009]; serine protease region of factor I flanked by the Xho I site and cloned into vector pCXN2L/FLAG-PI. Plasmid transformed into Escherichia coli C600 and amplified. Expression in CHO cells [Nakahata 2008]; cloned into the eukaryotic expression vector pcDNA3 with addition of an N-terminal His-tag and transiently expressed in human embryonic kidney 293 cells [Nilsson 2010]; expressed as an N-terminal His-tagged fusion protein in human embryonic kidney cells [Nilsson 2010]; expression of His6-tagged wild-type and mutant enzymes in HEK-293 cells [Broderick 2013]
Purification in Homo sapiens: generation of intact form of SP domain, purifiaction by affinity chromatography on MRC-OX21-Sepharose [Tsiftsoglou 2005]; gel filtration, SDS-PAGE [Tsiftsoglou 2006]; gel filtration, recombinant protein [Nilsson 2007]; recombinant and native proteins, gel filtration, SDS-PAGE [Timar 2007, Kavanagh 2008]; gel filtration [Okroj 2008]; on Ni-NTA resin [Nilsson 2009]; by size-exclusion chromatography [Hair 2008]; using Ni-NTA chromatography [Nilsson 2010]; extracellular enzyme from serum [Malm 2012]
Application in Homo sapiens: medicine (the process of factor I binding is a potential target for therapeutic intervention to facilitate host defense against Staphylococcus aureus) [Cunnion 2004]; medicine (presence of factor I decreases phagocytosis efficiency) [Cunnion 2005]; medicine (association of complement factor I with atypical hemolytic uremic syndrome analyzed) [Nilsson 2007]; medicine (studies on mutations of complement factor I) [Timar 2007]; medicine (expression of complement factor I in lung cancer cells analyzed) [Okroj 2008]; medicine (expression of complement factor I in non-small lung cancer cells analyzed) [Okroj 2008]; medicine (expression of complement factor I in non-small lung cancer cells and complement-dependent lysis analyzed) [Okroj 2008]; medicine (studies on mutations of complement factor I predisposing to atypical hemolytic uremic syndrome aHUS) [Kavanagh 2008]; medicine (importance of screening patients with atypical hemolytic uremic syndrome for mutations in the CFI gene before renal transplantation, to avoid unsuccessful transplantation) [Chan 2009]; medicine (a single nucleotide polymorphism just 3' of complement factor I on chromosome 4 shows significant association with risk of advanced age-related macular degeneration) [Fagerness 2009]; medicine (amyloid beta activates the complement system within drusen by blocking the function of factor I leading to a low-grade, chronic inflammation in subretinal tissues) [Wang 2008]; medicine (two Spanish families with complete factor I deficiency, suffering from meningitis. The two families have different mutations at exon 5 of the factor I gene, which codifies for module LDLr1. One mutation corresponds to a 772G-A change at the donor splice site that is originally found in a family from Northern England. The second is a new missense mutation 739T-G, that generates a Cys to Gly change. Homozygous factor I deficiency is associated with infectious and/or autoimmune diseases) [Ponce-Castro 2008]; medicine (case-control study of factor I gene involving 190 DNA samples from macular degeneration patients and 179 control samples genotypes six single nucleotide polymorphisms. Four single nucleotide polymorphisms are nominally significant in this initial analysis, and no single single nucleotide polymorphism maintains marginal significance after conservative Bonferroni correction for multiple testing. These four single nucleotide polymorphisms have very similar minor allele frequencies and are likely to be genetically hitchhiking with one another. Data implicate genomic variation in the region of the complement factor I gene with age-related macular disease susceptibility) [Ennis 2010]
Application in Homo sapiens: medicine (high enzyme expression in in breast cancer tumor cells is correlated with significantly shorter cancer-specific survival and recurrence-free survival) [Okroj 2015]
Names used in Homo sapiens: C3b/C4b inactivator [Medicus 1983]; C3bINA [Hsiung 1982]; fI [Tsiftsoglou 2004, Tsiftsoglou 2005]; factor I [Tsiftsoglou 2005, Chan 2009, Wang 2008, Hair 2008, Nakahata 2008, Sanchez-Gallego 2012, Kumar 2017]; IF [Kavanagh 2005]; CFI [Chan 2009, Fagerness 2009, Nilsson 2009, Yuasa 2008, Ponce-Castro 2008]; complement inhibitor factor I [Nilsson 2009]; complement regulator factor I [Hair 2008]; complement factor I [Nilsson 2010, Hair 2010]; serine protease Factor I [Malm 2012]; plasma protease factor I [Kumar 2017]

References:
[Medicus 1983] Medicus, R.G.; Melamed, J.; Arnaout, M.A. Role of human factor I and C3b receptor in the cleavage of surface-bound C3bi molecules (1983), Eur. J. Immunol., 13, 465-470.
[Hsiung 1982] Hsiung, L.; Barclay, A.N.; Brandon, M.R.; Sim, E.; Porter, R.R. Purification of human C3b inactivator by monoclonal-antibody affinity chromatography (1982), Biochem. J., 203, 293-298.
[Crossley 1981] Crossley, L.G. C3b inactivator and beta1H (1981), Methods Enzymol., 80, 112-124.
[Gaither 1979] Gaither, T.A.; Hammer, C.H.; Frank, M.M. Studies of the molecular mechanisms of C3b inactivation and a simplified assay of beta1H and the C3b inactivator (C3bINA) (1979), J. Immunol., 123, 1195-1204.
[Cunnion 2004] Cunnion, K.M.; Hair, P.S.; Buescher, E.S. Cleavage of complement C3b to iC3b on the surface of Staphylococcus aureus is mediated by serum complement factor I (2004), Infect. Immun., 72, 2858-2863.
[Tsiftsoglou 2004] Tsiftsoglou, S.A.; Sim, R.B. Human complement factor I does not require cofactors for cleavage of synthetic substrates (2004), J. Immunol., 173, 367-375.
[Tsiftsoglou 2005] Tsiftsoglou, S.A.; Willis, A.C.; Li, P.; Chen, X.; Mitchell, D.A.; Rao, Z.; Sim, R.B. The catalytically active serine protease domain of human complement factor I (2005), Biochemistry, 44, 6239-6249.
[Kavanagh 2005] Kavanagh, D.; Kemp, E.J.; Mayland, E.; Winney, R.J.; Duffield, J.S.; Warwick, G.; Richards, A.; Ward, R.; Goodship, J.A.; Goodship, T.H. Mutations in complement factor I predispose to development of atypical hemolytic uremic syndrome (2005), J. Am. Soc. Nephrol., 16, 2150-2155.
[Cunnion 2005] Cunnion, K.M.; Buescher, E.S.; Hair, P.S. Serum complement factor I decreases Staphylococcus aureus phagocytosis (2005), J. Lab. Clin. Med., 146, 279-286.
[Tsiftsoglou 2006] Tsiftsoglou, S.A.; Arnold, J.N.; Roversi, P.; Crispin, M.D.; Radcliffe, C.; Lea, S.M.; Dwek, R.A.; Rudd, P.M.; Sim, R.B. Human complement factor I glycosylation: structural and functional characterisation of the N-linked oligosaccharides (2006), Biochim. Biophys. Acta, 1764, 1757-1766.
[Nilsson 2007] Nilsson, S.C.; Karpman, D.; Vaziri-Sani, F.; Kristoffersson, A.C.; Salomon, R.; Provot, F.; Fremeaux-Bacchi, V.; Trouw, L.A.; Blom, A.M. A mutation in factor I that is associated with atypical hemolytic uremic syndrome does not affect the function of factor I in complement regulation (2007), Mol. Immunol., 44, 1835-1844.
[Timar 2007] Timar, K.K.; Junnikkala, S.; Dallos, A.; Jarva, H.; Bhuiyan, Z.A.; Meri, S.; Bos, J.D.; Asghar, S.S. Human keratinocytes produce the complement inhibitor factor I: Synthesis is regulated by interferon-gamma (2007), Mol. Immunol., 44, 2943-2949.
[Okroj 2008] Okroj, M.; Hsu, Y.F.; Ajona, D.; Pio, R.; Blom, A.M. Non-small cell lung cancer cells produce a functional set of complement factor I and its soluble cofactors (2008), Mol. Immunol., 45, 169-179.
[Kavanagh 2008] Kavanagh, D.; Richards, A.; Noris, M.; Hauhart, R.; Liszewski, M.K.; Karpman, D.; Goodship, J.A.; Fremeaux-Bacchi, V.; Remuzzi, G.; Goodship, T.H.; Atkinson, J.P. Characterization of mutations in complement factor I (CFI) associated with hemolytic uremic syndrome (2008), Mol. Immunol., 45, 95-105.
[Chan 2009] Chan, M.R.; Thomas, C.P.; Torrealba, J.R.; Djamali, A.; Fernandez, L.A.; Nishimura, C.J.; Smith, R.J.; Samaniego, M.D. Recurrent atypical hemolytic uremic syndrome associated with factor I mutation in a living related renal transplant recipient (2009), Am. J. Kidney Dis., 53, 321-326.
[Fagerness 2009] Fagerness, J.A.; Maller, J.B.; Neale, B.M.; Reynolds, R.C.; Daly, M.J.; Seddon, J.M. Variation near complement factor I is associated with risk of advanced AMD (2009), Eur. J. Hum. Genet., 17, 100-104.
[Nilsson 2009] Nilsson, S.C.; Trouw, L.A.; Renault, N.; Miteva, M.A.; Genel, F.; Zelazko, M.; Marquart, H.; Muller, K.; Sjoeholm, A.G.; Truedsson, L.; Villoutreix, B.O.; Blom, A.M. Genetic, molecular and functional analyses of complement factor I deficiency (2009), Eur. J. Immunol., 39, 310-323.
[Yuasa 2008] Yuasa, I.; Nakagawa, M.; Umetsu, K.; Harihara, S.; Matsusue, A.; Nishimukai, H.; Fukumori, Y.; Saitou, N.; Park, K.S.; Jin, F.; Lucotte, G.; Chattopadhyay, P.K.; Henke, L.; Henke, J. Molecular basis of complement factor I (CFI) polymorphism: one of two polymorphic suballeles responsible for CFI A is Japanese-specific (2008), J. Hum. Genet., 53, 1016-1021.
[Wang 2008] Wang, J.; Ohno-Matsui, K.; Yoshida, T.; Kojima, A.; Shimada, N.; Nakahama, K.; Safranova, O.; Iwata, N.; Saido, T.C.; Mochizuki, M.; Morita, I. Altered function of factor I caused by amyloid beta: implication for pathogenesis of age-related macular degeneration from Drusen (2008), J. Immunol., 181, 712-720.
[Hair 2008] Hair, P.S.; Ward, M.D.; Semmes, O.J.; Foster, T.J.; Cunnion, K.M. Staphylococcus aureus clumping factor A binds to complement regulator factor I and increases factor I cleavage of C3b (2008), J. Infect. Dis., 198, 125-133.
[Ponce-Castro 2008] Ponce-Castro, I.M.; Gonzalez-Rubio, C.; Delgado-Cervino, E.M.; Abarrategui-Garrido, C.; Fontan, G.; Sanchez-Corral, P.; Lopez-Trascasa, M. Molecular characterization of Complement Factor I deficiency in two Spanish families (2008), Mol. Immunol., 45, 2764-2771.
[Nakahata 2008] Nakahata, K.; Matsunami, K.; Kobayashi, C.; Omori, T.; Xu, H.; Firdawes, S.; Fukuzawa, M.; Miyagawa, S. Analysis of the serine protease function of porcine factor I produced by liver cells for xenotransplantation (2008), Transpl. Immunol., 19, 30-36.
[Nilsson 2010] Nilsson, S.C.; Kalchishkova, N.; Trouw, L.A.; Fremeaux-Bacchi, V.; Villoutreix, B.O.; Blom, A.M. Mutations in complement factor I as found in atypical hemolytic uremic syndrome lead to either altered secretion or altered function of factor I (2010), Eur. J. Immunol., 40, 172-185.
[Hair 2010] Hair, P.S.; Echague, C.G.; Sholl, A.M.; Watkins, J.A.; Geoghegan, J.A.; Foster, T.J.; Cunnion, K.M. Clumping factor A interaction with complement factor I increases C3b cleavage on the bacterial surface of Staphylococcus aureus and decreases complement-mediated phagocytosis (2010), Infect. Immun., 78, 1717-1727.
[Ennis 2010] Ennis, S.; Gibson, J.; Cree, A.; Collins, A.; Lotery, A. Support for the involvement of complement factor I in age-related macular degeneration (2010), Eur. J. Hum. Genet., 18, 15-16.
[Roversi 2011] Roversi, P.; Johnson, S.; Caesar, J.J.; McLean, F.; Leath, K.J.; Tsiftsoglou, S.A.; Morgan, B.P.; Harris, C.L.; Sim, R.B.; Lea, S.M. Structural basis for complement factor I control and its disease-associated sequence polymorphisms (2011), Proc. Natl. Acad. Sci. USA, 108, 12839-12844.
[Sanchez-Gallego 2012] Sanchez-Gallego, J.I.; Groeneveld, T.W.; Krentz, S.; Nilsson, S.C.; Villoutreix, B.O.; Blom, A.M. Analysis of binding sites on complement factor I using artificial N-linked glycosylation (2012), J. Biol. Chem., 287, 13572-13583.
[Broderick 2013] Broderick, L.; Gandhi, C.; Mueller, J.L.; Putnam, C.D.; Shayan, K.; Giclas, P.C.; Peterson, K.S.; Aceves, S.S.; Sheets, R.M.; Peterson, B.M.; Newbury, R.O.; Hoffman, H.M.; Bastian, J.F. Mutations of complement factor I and potential mechanisms of neuroinflammation in acute hemorrhagic leukoencephalitis (2013), J. Clin. Immunol., 33, 162-171.
[Malm 2012] Malm, S.; Jusko, M.; Eick, S.; Potempa, J.; Riesbeck, K.; Blom, A.M. Acquisition of complement inhibitor serine protease factor I and its cofactors C4b-binding protein and factor H by Prevotella intermedia (2012), PLoS ONE, 7, e34852.
[Okroj 2015] Okroj, M.; Holmquist, E.; Nilsson, E.; Anagnostaki, L.; Jirstroem, K.; Blom, A.M. Local expression of complement factor I in breast cancer cells correlates with poor survival and recurrence (2015), Cancer Immunol. Immunother., 64, 467-478 .
[Kumar 2017] Kumar, J.; Yadav, V.; Phulera, S.; Kamble, A.; Gautam, A.; Panwar, H.; Sahu, A. Species specificity of vaccinia virus complement control protein for the bovine classical pathway is governed primarily by direct interaction of its acidic residues with factor I (2017), J. Virol., 91, e00668-17 .